L-threonine biosynthesis in Leuconostoc mesenteroides subsp. mesenteroides (strain ATCC 8293 / DSM 20343 / BCRC 11652 / CCM 1803 / JCM 6124 / NCDO 523 / NBRC 100496 / NCIMB 8023 / NCTC 12954 / NRRL B-1118 / 37Y)

Class: Amino-acid biosynthesis

Sub-pathway: L-threonine from L-aspartate
Step 4 of 5: Homoserine kinase, gene thrB (LEUM_0785), UniProt Q03Y28, EC 2.7.1.39
  L-homoserine + ATP = O-phospho-L-homoserine + ADP + H(+) [RHEA:13985]
  Location: Cytoplasm
  Evidence for the pathway: by sequence model
